Ortholog: clavanin
KEGG ortholog K29274
